Krtap13-22 (MGI:MGI:1916911)
GO-CAM causal activity model. Organism: Mus musculus.

Annotated activities:
- Krtap13-22 has no recorded biological process [GO_REF:0000015]
- Krtap13-22 has protein binding; input Plscr2 [PMID 11591653]
Other statements:
- Krtap13-22 has no recorded location [GO_REF:0000015]